SynGO synapse annotation of Itgb3
Organism: Rattus norvegicus
Type: Gene Ontology causal activity model
Rationale: 30/4/2018 Pim Fig.3: "β1 and β3 integrins control GlyR lateral diffusion" Fig.4: "1 and β3 integrins modulate GlyR confinement and dwell time at synapses" Fig.5: "β1 and β3 integrins control gephyrin amount and exchanges at synapses" Literal: "Altogether, our data indicate that the modulation of gephyrin synaptic turnover by β1 and β3 integrins controls the dwell time and the number of GlyRs at synapses.". Experimental description: "Primary cultures of spinal cord neurons were prepared from embryonic Sprague Dawley rats at day 14", Online methods
Gene products: Itgb3

Annotated activities:
1. activity of Itgb3 [PMID 20935643]
   part of: maintenance of postsynaptic specialization structure (occurs in glycinergic synapse (part of spinal cord)) [PMID 20935643]